N8-Acetylspermidine (cpd00758) in ModelSEED biochemistry

formula C9H23N3O, charge 2, mass 189.0; SMILES CC(=O)NCCCC[NH2+]CCC[NH3+]; InChIKey FONIWJIDLJEJTL-UHFFFAOYSA-P

Synonyms: N(8)-acetylspermidine; N-(4-acetamidobutyl)propane-1,3-diaminium; N-[4-(3-aminopropylamino)butyl]acetamide

KEGG C01029; MetaCyc CPD-3462; ChEBI 58535; BiGG n8aspmd

Formed in:
- Acetyl-CoA + Spermidine <=> CoA + H+ + N8-Acetylspermidine (rxn09265, EC 2.3.1.57)
Consumed in:
- H2O + N8-Acetylspermidine <=> Acetate + Spermidine (rxn05052, EC 3.5.1.48)
- H2O + O2 + N8-Acetylspermidine => H2O2 + 1,3-Propanediamine + N4-Acetylaminobutanal (rxn15945, EC 1.5.3.15)